# DUSP3
Organism: Homo sapiens
Modification: dephosphorylation
Protein name: Dual specificity protein phosphatase 3

Substrates and sites (the sources may list a subunit or partner of the modifying enzyme):
1. EGFR: Tyr1016 [DEPOD, SIGNOR; PMID 1281549, 21262974]
2. ERBB2: Tyr877 [DEPOD, SIGNOR; PMID 21262974]; Tyr1221 [DEPOD, SIGNOR; PMID 21262974]
3. MAP2K2: Tyr244 [HPRD; PMID 10224087]
4. MAPK1: Tyr187 [DEPOD, SIGNOR; PMID 10224087]
5. MAPK3: Tyr204 [DEPOD, SIGNOR; PMID 10224087, 12840032]